HmcR regulon
Desulfovibrio salexigens DSM 2638, RegPrecise 3

Biological process: Energy metabolism
Regulator family: Rrf2
Regulator locus tag: Desal_1368
Regulog: HmcR - Desulfovibrionales
Regulator type: Transcription factor
Size: 11 genes in 1 operons
Method: comparative genomics reconstruction; positions are relative to the first gene's start codon

Regulated operons:
- hmcA-hmcB-hmcC-hmcD-hmcE-hmcF-Desal_1372-Desal_1371-Desal_1370-Desal_1369-hmcR. Sites: TAACATACCTATCGAGCAGGTAT at -226 (score 5.5); AAACCTATCTATTGAGGAGGTAT at -201 (score 4.7); ATACCAACCCGATGGATGGGAAA at -176 (score 4.5). Genes: hmcA (Desal_1378): High-molecular-weight cytochrome c precursor; hmcB (Desal_1377): 4Fe-4S ferredoxin iron-sulfur binding domain protein; hmcC (Desal_1376): Ni/Fe-hydrogenase 2 B-type cytochrome subunit; hmcD (Desal_1375): hmc operon protein 4; hmcE (Desal_1374): hmc operon protein 5; hmcF (Desal_1373): protein of unknown function DUF224 cysteine-rich region domain protein; Desal_1372: Universal stress protein family; Desal_1371: response regulator receiver protein; Desal_1370: response regulator receiver protein; Desal_1369: multi-sensor signal transduction histidine kinase; hmcR (Desal_1368): Transcriptional regulator, BadM/Rrf2 family.
